Threonine and Lysine Metabolism in Escherichia coli
Subsystem of Feist2007_EcMetabol_flux1 (BioModels MODEL3023609334), a genome-scale metabolic model of Escherichia coli. It holds 18 reactions and 19 genes.

- L Aspartate + ATP <=> 4 Phospho L aspartate + ADP in the cytosol. aspartate kinase (EC 2.7.2.4), encoded by thrA or metL or lysC.
- L Aspartate 4 semialdehyde + NADP+ + Phosphate <=> 4 Phospho L aspartate + H + Nicotinamide adenine dinucleotide phosphate reduced in the cytosol. aspartate semialdehyde dehydrogenase (EC 1.2.1.11), encoded by asd.
- L Allo threonine + NADP+ <=> L 2 Amino 3 oxobutanoate + H + Nicotinamide adenine dinucleotide phosphate reduced in the cytosol. L allo threonine dehydrogenase (EC 1.1.1.381), encoded by ydfG.
- L 2 Amino 3 oxobutanoate + H => Aminoacetone + CO2 in the cytosol. L 2 amino 3 oxobutanoate decarboxylation spontaneous (EC 1.1.1.381), spontaneous (no gene).
- L Homoserine + NADP+ <=> L Aspartate 4 semialdehyde + H + Nicotinamide adenine dinucleotide phosphate reduced in the cytosol. homoserine dehydrogenase NADPH (EC 1.1.1.3), encoded by metL or thrA.
- L Aspartate 4 semialdehyde + Pyruvate => 2 3 Dihydrodipicolinate + H + 2 H2O in the cytosol. dihydrodipicolinate synthase (EC 4.2.1.52), encoded by dapA.
- 2 3 Dihydrodipicolinate + H + Nicotinamide adenine dinucleotide phosphate reduced => NADP+ + 2 3 4 5 Tetrahydrodipicolinate in the cytosol. dihydrodipicolinate reductase NADPH (EC 1.3.1.26), encoded by dapB.
- H2O + Succinyl CoA + 2 3 4 5 Tetrahydrodipicolinate => CoA + N Succinyl 2 L amino 6 oxoheptanedioate in the cytosol. tetrahydrodipicolinate succinylase (EC 2.3.1.117), encoded by dapD.
- 2 Oxoglutarate + N Succinyl LL 2 6 diaminoheptanedioate <=> L Glutamate + N Succinyl 2 L amino 6 oxoheptanedioate in the cytosol. succinyldiaminopimelate transaminase (EC 2.6.1.17), encoded by argD.
- ATP + L Homoserine => ADP + H + O Phospho L homoserine in the cytosol. homoserine kinase (EC 2.7.1.39), encoded by thrB.
- H2O + O Phospho L homoserine => Phosphate + L Threonine in the cytosol. threonine synthase (EC 4.2.3.1), encoded by thrC.
- L Threonine => Acetaldehyde + Glycine in the cytosol. Threonine aldolase (EC 4.1.2.5), encoded by glyA or ltaE.
- H2O + L Threonine O 3 phosphate => Phosphate + L Threonine in the periplasm. phospho L threonine phosphatase periplasmic (EC 3.1.3), encoded by aphA.
- H2O + N Succinyl LL 2 6 diaminoheptanedioate => LL 2 6 Diaminoheptanedioate + Succinate in the cytosol. succinyl diaminopimelate desuccinylase (EC 3.5.1.18), encoded by dapE.
- LL 2 6 Diaminoheptanedioate <=> meso 2 6 Diaminoheptanedioate in the cytosol. diaminopimelate epimerase (EC 5.1.1.7), encoded by dapF.
- meso 2 6 Diaminoheptanedioate + H => CO2 + L Lysine in the cytosol. diaminopimelate decarboxylase (EC 4.1.1.20), encoded by lysA.
- H + L Lysine => 1 5 Diaminopentane + CO2 in the cytosol. lysine decarboxylase (EC 4.1.1.18), encoded by ldcC or cadA.
- L Allo threonine => Acetaldehyde + Glycine in the cytosol. L allo Threonine Aldolase (EC 4.1.2.5), encoded by glyA or ltaE.

Genes: asd, thrA, metL, lysC, ydfG, lysA, dapF, dapB, dapA, thrB, ldcC, cadA, aphA, dapE, argD, dapD, glyA, ltaE, thrC